Aeruginopeptin 95B (cpd11386) in ModelSEED biochemistry

formula C56H79N9O17, charge 0, mass 1149.0; SMILES CCC(C)C1NC(=O)C(Cc2ccccc2)N(C)C(=O)C(C(C)O)N2C(=O)C(CCC2O)NC(=O)C(CC2C=CC(O)CC2)NC(=O)C(NC(=O)C(CCC(N)=O)NC(=O)C(NC(=O)C(O)Cc2ccc(O)cc2)C(C)O)C(C)OC1=O; InChIKey TUPDMLYCDOSVAR-UHFFFAOYSA-N

KEGG C15745; MetaCyc CPD-10381

Formed in:
- H2O [inside] + ATP [inside] + Aeruginopeptin 95B [outside] => ADP [inside] + Phosphate [inside] + H+ [inside] + Aeruginopeptin 95B [inside] (rxn18604, EC 3.6.3.23)